Regulon: PurR regulon
Organism: Oceanobacillus iheyensis HTE831
Source: RegPrecise 3
Regulator type: Transcription factor
Regulation mode: repressor
Size: 22 genes in 7 operons
Method: comparative genomics reconstruction; positions are relative to the first gene's start codon
Biological process: Purine metabolism
Effector: 5-phosphoribosyl 1-pyrophosphate
Regulator family: PurR
Regulator locus tag: OB0056
Regulog: PurR - Bacillales

Regulated operons:
- purR. Site: AAAGTCGTATATTA-(17)-AAACATTCGGGTTT at -58 (score 8.8). Genes: purR (OB0056): Transcriptional repressor of the purine biosinthesis, PurR family.
- guaC. Sites: AAAAATAAATGAAA-(16)-AATTACTCAATTTT at -154 (score 6.6); AAAGGCGAACGTTT-(17)-AATTATCCGTATTT at -58 (score 8.6). Genes: guaC (OB1310): GMP reductase (EC 1.7.1.7).
- purA. Sites: TCTTCCGTACATTA-(16)-AAATGTTCGTATTT at -240 (score 8.2); TAATACGAATATAA-(17)-GTATATAATTAATT at -62 (score 6.7). Genes: purA (OB3453): Adenylosuccinate synthetase (EC 6.3.4.4).
- purE-purK-purB-purC-purS-purQ-purL-purF-purM-purN-purH-purD. Sites: AAACCCGAACGTTA-(16)-AATCATACGAGTTT at -360 (score 8.7); AAAACTTTACAAAA-(17)-GATTTTTCGTATTT at -342 (score 7.3). Genes: purE (OB0739): Phosphoribosylaminoimidazole carboxylase catalytic subunit (EC 4.1.1.21); purK (OB0740): Phosphoribosylaminoimidazole carboxylase ATPase subunit (EC 4.1.1.21); purB (OB0741): Adenylosuccinate lyase (EC 4.3.2.2); purC (OB0742): Phosphoribosylaminoimidazole-succinocarboxamide synthase (EC 6.3.2.6); purS (OB0743): Phosphoribosylformylglycinamidine synthase, PurS subunit (EC 6.3.5.3); purQ (OB0744): Phosphoribosylformylglycinamidine synthase, glutamine amidotransferase subunit (EC 6.3.5.3); purL (OB0745): Phosphoribosylformylglycinamidine synthase, synthetase subunit (EC 6.3.5.3); purF (OB0746): Amidophosphoribosyltransferase (EC 2.4.2.14); purM (OB0747): Phosphoribosylformylglycinamidine cyclo-ligase (EC 6.3.3.1); purN (OB0748): Phosphoribosylglycinamide formyltransferase (EC 2.1.2.2); purH (OB0749): IMP cyclohydrolase (EC 3.5.4.10) / Phosphoribosylaminoimidazolecarboxamide formyltransferase (EC 2.1.2.3); purD (OB0750): Phosphoribosylamine--glycine ligase (EC 6.3.4.13).
- pbuG. Site: AAACACGAATGTTA-(16)-TTTTGTTCGTGTTT at -274 (score 9.4). Genes: pbuG (OB0723): Hypoxanthine/guanine permease PbuG.
- OB1904-gcvPA-gcvPB. Site: GAATCCATATGTTT-(17)-TAAAATTTGGTTTT at -367 (score 6.8). Genes: OB1904: Aminomethyltransferase (glycine cleavage system T protein) (EC 2.1.2.10); gcvPA (OB1903): Glycine dehydrogenase [decarboxylating] (glycine cleavage system P1 protein) (EC 1.4.4.2); gcvPB (OB1902): Glycine dehydrogenase [decarboxylating] (glycine cleavage system P2 protein) (EC 1.4.4.2).
- OB2789-OB2788-OB2787. Sites: TAAAAAGAATGTAT-(17)-TAATATTACGAATT at -184 (score 6.6); AAATACGAACAAAA-(16)-TAATGTTCGGTTTT at -97 (score 9.7). Genes: OB2789: N-acetyl-L,L-diaminopimelate deacetylase (EC 3.5.1.47); OB2788: Membrane protein; OB2787: Hypothetical protein.
